Causal activity model. Organism: Mus musculus.

1. activity of Mir9-3hg [mutant phenotype: PMID 34210972]
   is causally upstream of or within step 2 (DNA damage response) [mutant phenotype: PMID 34210972]
2. DNA damage response
   occurs in: brain [PMID 34210972]; neuron [PMID 34210972]
3. activity of Mir9-3hg [mutant phenotype: PMID 34210972]
   is causally upstream of or within chromatin organization [mutant phenotype: PMID 34210972]
4. activity of Mir9-3hg [mutant phenotype: PMID 34210972]
   is causally upstream of or within motor behavior [mutant phenotype: PMID 34210972]
5. activity of Mir9-3hg [mutant phenotype: PMID 34210972]
   is causally upstream of or within step 6 (cell differentiation) [mutant phenotype: PMID 34210972]
6. cell differentiation
   occurs in: Purkinje cell [PMID 34210972]
7. RNA binding, enabled by Hmgb1 [direct assay: PMID 34210972]
8. activity of Mir9-3hg [physical interaction: PMID 34210972]

Gene products: Hmgb1, Mir9-3hg

Model: Mir9-3hg, Hmgb1 mouse PMID:34210972